Pathway: SARS-CoV STRESS GRANULES
Organism: Homo sapiens
SIGNOR pathway: SIGNOR-SCSG

Viral genes expression is impeded by activation of cellular stress responses like global inhibition of protein translation and formation of stress granules (SGs). Stress granules are large macromolecular aggregates that contain translation initiation complexes and mRNAs. Their formation lead to translational repression, and stress granules actively signal to maintain translational block, activates innate immunity response, and repress apoptosis. Ras-GTPase-activating protein SH3 domain-binding protein 1/2 (G3BP1, G3BP2) initiate the assembly of SGs by forming homo-multimer and hetero-multimer with each other. La-related protein 4B (LARP4B) is another cytosolic protein that accumulates in stress granules. Under physiological conditions, LARP4B interacts with the cytosolic poly(A) binding protein 1 (PABPC1) and the receptor for activated C Kinase (RACK1), a component of the 40S ribosomal subunit and activates translation. So, its recruitment in SGs and sequestration of a large number of cellular mRNAs directly contribute to the general translation inhibition.

Causal relations, from stimulus to outcome:
4E2RCat (chemical) down-regulates the activity of EIF4E by chemical inhibition.
  Evidence (PMID 21507972; Homo sapiens, epithelial cell): Characterization of 4E2RCat, an inhibitor of eIF4E-eIF4G interaction. Herein we describe a molecule from this screen that prevents the interaction between eIF4E (the cap-binding protein) and eIF4G (a large scaffolding protein), inhibiting cap-dependent translation. This inhibitor significantly decreased human coronavirus 229E (HCoV-229E) replication, reducing the percentage of infected cells and intra- and extracellular infectious virus titers.

Host translation inhibitor nsp1 (Replicase polyprotein 1ab, Severe acute respiratory syndrome-related coronavirus) down-regulates the activity of IRF3 [nuclear factor] (indirect).
  Evidence (PMID 17715225; Homo sapiens): SARS-CoV nsp1 inhibits virus-dependent activation of IRF3 and IRF7.

Papain-like proteinase (Replicase polyprotein 1ab, Severe acute respiratory syndrome-related coronavirus) down-regulates the activity of IRF3 [nuclear factor] by deubiquitination.
  Evidence (PMID 25481026; Homo sapiens): Here we show that PLpro also inhibits IRF3 activation at a step after phosphorylation and that this inhibition is dependent on the de-ubiquitination (DUB) activity of PLpro. We found that PLpro is able to block the type I IFN induction of a constitutively active IRF3, but does not inhibit IRF3 dimerization, nuclear localization or DNA binding. However, inhibition of PLpro's DUB activity by mutagenesis blocked the IRF3 inhibition activity of PLpro, suggesting a role for IRF3 ubiquitination in induction of a type I IFN innate immune response.

Uridylate-specific endoribonuclease (Replicase polyprotein 1ab, Severe acute respiratory syndrome-related coronavirus) down-regulates the activity of EIF2AK2 (indirect).
  Evidence (PMID 28158275; Homo sapiens): Here we show that the coronavirus endonuclease (EndoU) activity is key to prevent early induction of double-stranded RNA (dsRNA) host cell responses. Replication of EndoU-deficient coronaviruses is greatly attenuated in vivo and severely restricted in primary cells even during the early phase of the infection. Collectively our results demonstrate that the coronavirus EndoU efficiently prevents simultaneous activation of host cell dsRNA sensors, such as Mda5, OAS and PKR. It is thus tempting to propose that viral dsRNA represents the natural substrate of the coronavirus EndoU. However, it remains to be determined which kind of viral dsRNA is cleaved by the EndoU or triggers Mda5, OAS, and PKR activation.

M (Membrane protein, Severe acute respiratory syndrome coronavirus 2) down-regulates the activity of MAVS by binding.
  Evidence (PMID 33110251; Homo sapiens, HEK-293 cell): Here, we identified SARS-CoV-2 membrane glycoprotein M as a negative regulator of the innate immune response. We found that the M protein interacted with the central adaptor protein MAVS in the innate immune response pathways. This interaction impaired MAVS aggregation and its recruitment of downstream TRAF3, TBK1, and IRF3, leading to attenuation of the innate antiviral response. Our findings reveal a mechanism by which SARS-CoV-2 evades the innate immune response and suggest that the M protein of SARS-CoV-2 is a potential target for the development of SARS-CoV-2 interventions.

6 (ORF6 protein, Severe acute respiratory syndrome coronavirus 2) down-regulates the activity of DDX58 (indirect).
  Evidence (PMID 32529952; Homo sapiens): Orf6 of both SARS-CoV and SARS-CoV-2 were able to inhibit type I (IFNα2 and IFNβ) and type III (IFNλ1 and IFNλ2/3) interferons secretion into cell culture supernatant upon Sendai virus infection (Figure 2(I–L)).Interferon beta luciferase assay showed that orf6 of both viruses were able to effectively inhibit RIG-I induced interferon production (Figure 2(B)). These altogether supported the notion that SARS-CoV-2 is a potent interferon antagonist.

N (Nucleoprotein, Severe acute respiratory syndrome coronavirus 2) down-regulates the activity of G3BP1 by binding.
  Evidence (PMID 32353859; Homo sapiens): N targets stress granule protein G3BP1, an essential antiviral protein which is known to induce innate immune response through multiple mechanisms

Host translation inhibitor nsp1 (Replicase polyprotein 1ab, Severe acute respiratory syndrome coronavirus 2) down-regulates the activity of 40S cytosolic small ribosomal subunit (complex) by binding.
  Evidence (PMID 33188728; Homo sapiens, NCI-H1299 cell): Our structure of the SARS-CoV-2 Nsp1 protein bound to the 40S ribosomal subunit establishes a mechanistic basis of the cellular effects of Nsp1, revealing a multifaceted mechanism of inhibition of the host protein synthesis at the initiation stage by the virusThis shows that Nsp1 not only plugs the mRNA entry channel but also keeps the 40S subunit in a conformation that is incompatible with mRNA loading.

N (Nucleoprotein, Severe acute respiratory syndrome-related coronavirus) down-regulates the activity of IRF3 [nuclear factor] (indirect).
  Evidence (PMID 17108024; Homo sapiens): The data presented here indicate that N protein inhibits interferon production, while ORF 3b and ORF 6 proteins are able to inhibit both interferon production and interferon signaling. IRF-3 activation is inhibited in cells that express ORF 3b, ORF 6, or N protein, and NF-κB is inhibited in cells expressing N protein.ORF 3b, ORF 6, and N proteins all effectively inhibit phosphorylation of IRF-3.SARS-CoV ORF 3b, ORF 6, and N proteins all inhibit activation of IRF-3 by phosphorylation and binding of IRF-3 to a promoter with IRF-3 binding sites.

3b (ORF3b protein, Severe acute respiratory syndrome-related coronavirus) down-regulates the activity of IRF3 [nuclear factor] (indirect).
  Evidence (PMID 17108024; Homo sapiens): The data presented here indicate that N protein inhibits interferon production, while ORF 3b and ORF 6 proteins are able to inhibit both interferon production and interferon signaling. IRF-3 activation is inhibited in cells that express ORF 3b, ORF 6, or N protein, and NF-κB is inhibited in cells expressing N protein.ORF 3b, ORF 6, and N proteins all effectively inhibit phosphorylation of IRF-3.SARS-CoV ORF 3b, ORF 6, and N proteins all inhibit activation of IRF-3 by phosphorylation and binding of IRF-3 to a promoter with IRF-3 binding sites.

6 (ORF6 protein, Severe acute respiratory syndrome-related coronavirus) down-regulates the activity of DDX58 (indirect).
  Evidence (PMID 32529952; Homo sapiens): Orf6 of both SARS-CoV and SARS-CoV-2 were able to inhibit type I (IFNα2 and IFNβ) and type III (IFNλ1 and IFNλ2/3) interferons secretion into cell culture supernatant upon Sendai virus infection (Figure 2(I–L)).Interferon beta luciferase assay showed that orf6 of both viruses were able to effectively inhibit RIG-I induced interferon production (Figure 2(B)). These altogether supported the notion that SARS-CoV-2 is a potent interferon antagonist.

6 (ORF6 protein, Severe acute respiratory syndrome-related coronavirus) down-regulates the activity of IRF3 [nuclear factor] (indirect).
  Evidence (PMID 17108024; Homo sapiens): The data presented here indicate that N protein inhibits interferon production, while ORF 3b and ORF 6 proteins are able to inhibit both interferon production and interferon signaling. IRF-3 activation is inhibited in cells that express ORF 3b, ORF 6, or N protein, and NF-κB is inhibited in cells expressing N protein.ORF 3b, ORF 6, and N proteins all effectively inhibit phosphorylation of IRF-3.SARS-CoV ORF 3b, ORF 6, and N proteins all inhibit activation of IRF-3 by phosphorylation and binding of IRF-3 to a promoter with IRF-3 binding sites.

9b (ORF9b protein, Severe acute respiratory syndrome-related coronavirus) destabilizes MAVS (indirect).
  Evidence (PMID 25135833; Homo sapiens): SARS-coronavirus Open Reading frame-9b Suppresses Innate Immunity by Targeting Mitochondria and the MAVS/TRAF3/TRAF6 Signalosome. Acting on mitochondria, ORF-9b targets the mitochondrial-associated adaptor molecule MAVS signalosome by usurping PCBP2 and the HECT domain E3 ligase AIP4 to trigger the degradation of MAVS, TRAF3, and TRAF 6.

RACK1 (Small ribosomal subunit protein RACK1) up-regulates the activity of PPP2CA by binding.
  Evidence (PMID 24726876; Homo sapiens): RACK1 Mediates the Formation of the IRF3-RACK1-PP2A Complex and Promotes the Dephosphorylation of IRF3.Here we report that IRF3 is deactivated via dephosphorylation mediated by the serine and threonine phosphatase PP2A and its adaptor protein RACK1. The PP2A-RACK1 complex negatively regulated the IRF3 pathway after LPS or poly(I:C) stimulation or Sendai virus (SeV) infection.

RACK1 up-regulates the activity of LARP4B by binding.
  Evidence (PMID 20573744; Homo sapiens, T-REx 293 cell): Here we show that LARP4B is a cytoplasmic protein that co-sediments with polysomes and accumulates upon stress induction in stress granules. Biochemical studies further show that the protein interacts with two key factors of the translational machinery, namely, the cytoplasmic poly(A) binding protein (PABPC1) and the receptor for activated C Kinase (RACK1). The biochemical and functional data of LARP4B presented in this study suggest a possible mode of action of LARP4B in translation. Assuming that LARP4B interacts with mRNA-associated PABPC1 and RACK1 simultaneously, it may form a bridge between the 3′ end of mRNAs and the initiating ribosome. This process would lead to mRNA circularization, possibly in an analogous way as it has been described for PABPC1 and eIF4G, the scaffold protein of the cap-binding complex.

CSNK2A1 (Casein kinase II subunit alpha) down-regulates EIF4EBP1 by phosphorylation at Ser112 (KRAGGEEsQFEMDI).
  Evidence (PMID 12588975; Homo sapiens): Phosphorylation at s112 directly affects binding of 4e-bp1 to eif4e without influencing phosphorylation of other sites.

CSNK2A1 down-regulates the activity of G3BP1 by phosphorylation at Ser149 (VTEPQEEsEEEVEEP).
  Evidence (PMID 27920254; Homo sapiens, U2-OS cell): We also show that casein kinase 2 phosphorylates G3BP1 at serine 149 in vitro and in cells. These data support a role for casein kinase 2 in regulation of protein synthesis by downregulating stress granule formation through G3BP1.CK2 regulates SG disassembly during stress recovery.G3BP1 is among the strongest SG nucleating proteins, and previous work indicated that G3BP1 phosphorylation at S149 restricts stress granule assembly by partly inhibiting G3BP1 oligomerization

8a (ORF8a protein, Severe acute respiratory syndrome-related coronavirus) down-regulates the activity of IRF3 [nuclear factor] by binding.
  Evidence (PMID 29294448; Homo sapiens): Accessory proteins 8b and 8ab of severe acute respiratory syndrome coronavirus suppress the interferon signaling pathway by mediating ubiquitin-dependent rapid degradation of interferon regulatory factor 3.We also found that proteins 8b and 8ab could physically interact with IRF3. Overexpression of 8b and 8ab resulted in the reduction of poly (I:C)-induced IRF3 dimerization and inhibition of the IFN-β signaling pathway.

8b (ORF8b protein, Severe acute respiratory syndrome-related coronavirus) down-regulates the activity of IRF3 [nuclear factor] by binding.
  Evidence (PMID 29294448; Homo sapiens): Accessory proteins 8b and 8ab of severe acute respiratory syndrome coronavirus suppress the interferon signaling pathway by mediating ubiquitin-dependent rapid degradation of interferon regulatory factor 3.We also found that proteins 8b and 8ab could physically interact with IRF3. This counteracting effect was partially mediated by protein 8b/8ab-induced degradation of IRF3 in a ubiquitin-proteasome-dependent manner. Taken together, we propose that SARS-CoV may exploit the unique functions of proteins 8b and 8ab as novel mechanisms to overcome the effect of IFN response during virus infection..

Viral_dsRNA (stimulus) up-regulates EIF2AK2 (indirect).
  Evidence (PMID 31226023; Homo sapiens): PKR is an interferon-stimulated gene (ISG) activated by binding of double-stranded RNA (dsRNA), a common intermediate during the replication of DNA and RNA viruses.

Viral_dsRNA (stimulus) up-regulates DDX58.
  Evidence (PMID 19052324; Homo sapiens): Initially, RIG-I and MDA5 sense dsRNA in the cytoplasm, produced as a by-product of RNA virus replication.Once one or both of these sensors are activated, they interact with a mitochondrial membrane protein called MAVS (mitochondrial antiviral) (also called IPS1, Cardif, and VISA). They signal to the mitochondrial membrane protein MAVS, which in turn activates the kinases TBK1 and IKKɛ.

DDX58 (Antiviral innate immune response receptor RIG-I) up-regulates the activity of MAVS by binding.
  Evidence (PMID 19052324; Homo sapiens): Initially, RIG-I and MDA5 sense dsRNA in the cytoplasm, produced as a by-product of RNA virus replication.Once one or both of these sensors are activated, they interact with a mitochondrial membrane protein called MAVS (mitochondrial antiviral) (also called IPS1, Cardif, and VISA). They signal to the mitochondrial membrane protein MAVS, which in turn activates the kinases TBK1 and IKKɛ.

EIF4E (Eukaryotic translation initiation factor 4E) up-regulates Protein_synthesis (phenotype) (indirect).
  Evidence (PMID 15094766; Homo sapiens): A key player in the regulation of translation is the mRNA 5' cap-binding protein eIF4E, which is the rate-limiting member of the eIF4F complex

EIF2AK2 (Interferon-induced, double-stranded RNA-activated protein kinase) down-regulates the activity of EIF2S1 by phosphorylation.
  Evidence (PMID 31226023; Homo sapiens): Besides PERK, eIF2α can also be phosphorylated by three other kinases: heme-regulated inhibitor kinase (HRI), general control nonderepressible 2 (GCN2), and PKR. PKR is an interferon-stimulated gene (ISG) activated by binding of double-stranded RNA (dsRNA), a common intermediate during the replication of DNA and RNA viruses. Together, these four eIF2α kinases and their convergent downstream signaling pathways are known as the integrated stress response (ISR)

PPP2CA (Serine/threonine-protein phosphatase 2A catalytic subunit alpha isoform) down-regulates the activity of IRF3 [nuclear factor] by dephosphorylation.
  Evidence (PMID 24726876; Homo sapiens): RACK1 Negatively Regulates the Type I IFN pathway. Here we report that IRF3 is deactivated via dephosphorylation mediated by the serine and threonine phosphatase PP2A and its adaptor protein RACK1. The PP2A-RACK1 complex negatively regulated the IRF3 pathway after LPS or poly(I:C) stimulation or Sendai virus (SeV) infection.

G3BP1 (Ras GTPase-activating protein-binding protein 1) up-regulates the activity of EIF2AK2 by binding.
  Evidence (PMID 25520508; Homo sapiens): We show that G3BP1 can activate effectors of the innate immune transcriptional program, culminating in enhanced expression of a set of cytokines. We demonstrate that a subset of PKR is recruited to SGs, that close-proximity interactions between G3BP1 and PKR complexes increase in response to stress and PKR activation, that once activated PKR no longer associates with SGs, and that the PXXP domain of G3BP1 is essential for PKR recruitment to SGs and PKR activation in cells. Together, these findings suggest that G3BP1 plays an important role in the recruitment of PKR to SGs and suggest that activation of PKR can take place at the SG.

G3BP1 up-regulates the activity of G3BP2 by binding.
  Evidence (PMID 23279204; Homo sapiens, HEK-293 cell): Ras-GTPase-activating protein SH3 domain-binding protein 1 (G3BP1) is a component of SGs that initiates the assembly of SGs by forming a multimer. In this study, we examined the role of G3BP2, a close relative of G3BP1, in SG formation. Although single knockdown of either G3BP1 or G3BP2 in 293T cells partially reduced the number of SG-positive cells induced by arsenite, the knockdowns of both genes significantly reduced the number. G3BP2 formed a homo-multimer and a hetero-multimer with G3BP1. Moreover, like G3BP1, the overexpression of G3BP2 induced SGs even without stress stimuli.

G3BP1 up-regulates Stress_granules (phenotype) (indirect).
  Evidence (PMID 25520508; Homo sapiens): Ras-GTPase-activating protein (SH3 domain) binding protein 1 (G3BP1) is a stress granule-resident protein that nucleates stress granule assembly and is also inactivated or coopted by many viruses to promote productive infection

EIF4EBP1 (Eukaryotic translation initiation factor 4E-binding protein 1) down-regulates the activity of EIF4E by binding.
  Evidence (PMID 23584478; Homo sapiens): The rate-limiting factor for translation is eukaryotic translation initiation factor 4E (eIF4E), which is negatively regulated by eIF4E-binding protein 1 (4E-BP1).

MAVS (Mitochondrial antiviral-signaling protein) up-regulates the activity of IRF3 [nuclear factor] by binding.
  Evidence (PMID 25636800; Homo sapiens): Phosphorylated MAVS and STING then bind to a positively charged surface of interferon regulatory factor 3 (IRF3) and thereby recruit IRF3 for its phosphorylation and activation by TBK1.

LARP4B (La-related protein 4B) up-regulates Protein_synthesis (phenotype) (indirect).
  Evidence (PMID 20573744; Homo sapiens): Our data suggest LARP4B to act as a general stimulatory factor of translation, associated in poly(A)-mRNA-bound mRNP complexes. Under physiological conditions, LARP4B co-sedimented with polysomes in cellular extracts, suggesting a role in translation. In agreement with this notion, overexpression of LARP4B stimulated protein synthesis, whereas knockdown of the factor by RNA interference impaired translation of a large number of cellular mRNAs.

LARP4B up-regulates the activity of PABPC1 by binding.
  Evidence (PMID 20573744; Homo sapiens): Here we show that LARP4B is a cytoplasmic protein that co-sediments with polysomes and accumulates upon stress induction in stress granules. Biochemical studies further show that the protein interacts with two key factors of the translational machinery, namely, the cytoplasmic poly(A) binding protein (PABPC1) and the receptor for activated C Kinase (RACK1). The biochemical and functional data of LARP4B presented in this study suggest a possible mode of action of LARP4B in translation. Assuming that LARP4B interacts with mRNA-associated PABPC1 and RACK1 simultaneously, it may form a bridge between the 3′ end of mRNAs and the initiating ribosome. This process would lead to mRNA circularization, possibly in an analogous way as it has been described for PABPC1 and eIF4G, the scaffold protein of the cap-binding complex.

LARP4B up-regulates Stress_granules (phenotype) (indirect).
  Evidence (PMID 20573744; Homo sapiens): Here we show that LARP4B is a cytoplasmic protein that co-sediments with polysomes and accumulates upon stress induction in stress granules.

40S cytosolic small ribosomal subunit (complex: RPS17, RPSA, RPS2, RPS4Y1, RPS3, RPS12, RPS19, RPS27, RPS9, RPS5, RPS10, RPS20, RPS3A, RPS7, RPS8, RPS15A, RPS16, RPS14, RPS23, RPS18, RPS29, RPS13, RPS11, RPS4X, RPS6, RPS15, RPS24, RPS25, RPS26, RPS28, FAU, RPS27A, RPS21, RPS27L, RPS4Y2) up-regulates Protein_synthesis (phenotype) (indirect).
  Evidence (PMID 25901680): Ribosomes are translational machineries that catalyse protein synthesis.

IRF3 (Interferon regulatory factor 3) [nuclear factor] up-regulates Immune_response (phenotype) (indirect).
  Evidence (PMID 12692549; Homo sapiens): The transcription factors interferon regulatory factor 3 (IRF3) and NF-B are required for the expression of many genes involved in the innate immune response.

EIF2S1 (Eukaryotic translation initiation factor 2 subunit 1) up-regulates Protein_synthesis (phenotype) (indirect).
  Evidence (PMID 11381086; Homo sapiens): Translation initiation is inhibited in cells exposed to different stressful conditions. The phosphorylation of the α subunit of eukaryotic translation initiation factor 2 (eIF2α) plays an important role in this stereotyped response, and is mediated by distinct kinases that are activated by specific stress signals. When phosphorylated on serine 51, eIF2α binds to and inhibits the guanine nucleotide exchange factor, eIF2B. The latter is required for the formation of the eukaryotic translational preinitiation complexes, and its sequestration in an inactive complex with phosphorylated eIF2α inhibits the initiation step of protein synthesis.

PABPC1 (Polyadenylate-binding protein 1) up-regulates the activity of EIF4E by binding.
  Evidence (PMID 30209168; Homo sapiens): The binding of PABP to mRNA poly(A) tails is followed by interactions with eukaryotic initiation factor (eIF4G) and other translation factors, including eIF4E, to constitute a translation initiation complex, which mediates cellular mRNA circularization and enhances cap-dependent translation by facilitating ribosome recycling

G3BP2 (Ras GTPase-activating protein-binding protein 2) up-regulates the activity of G3BP1 by binding.
  Evidence (PMID 23279204; Homo sapiens, HEK-293 cell): Ras-GTPase-activating protein SH3 domain-binding protein 1 (G3BP1) is a component of SGs that initiates the assembly of SGs by forming a multimer. In this study, we examined the role of G3BP2, a close relative of G3BP1, in SG formation. Although single knockdown of either G3BP1 or G3BP2 in 293T cells partially reduced the number of SG-positive cells induced by arsenite, the knockdowns of both genes significantly reduced the number. G3BP2 formed a homo-multimer and a hetero-multimer with G3BP1. Moreover, like G3BP1, the overexpression of G3BP2 induced SGs even without stress stimuli.

G3BP2 up-regulates Stress_granules (phenotype) (indirect).
  Evidence (PMID 23279204; Homo sapiens, HEK-293 cell): Ras-GTPase-activating protein SH3 domain-binding protein 1 (G3BP1) is a component of SGs that initiates the assembly of SGs by forming a multimer. In this study, we examined the role of G3BP2, a close relative of G3BP1, in SG formation. Although single knockdown of either G3BP1 or G3BP2 in 293T cells partially reduced the number of SG-positive cells induced by arsenite, the knockdowns of both genes significantly reduced the number. G3BP2 formed a homo-multimer and a hetero-multimer with G3BP1. Moreover, like G3BP1, the overexpression of G3BP2 induced SGs even without stress stimuli.

G3BP2 down-regulates the activity of NFKBIA by relocalization.
  Evidence (PMID 10969074; Homo sapiens, HeLa cell): IkappaBalpha interacts with G3BP2 both in vivo and in vitrothrough the IkappaBalpha CRS. Overexpression of G3BP2 directly promotes retention of IkappaBalpha in the cytoplasm.

Stress_granules (phenotype) up-regulates Immune_response (phenotype) (indirect).
  Evidence (PMID 27920254; Homo sapiens): Stress granules (SGs) are large macromolecular aggregates that contain translation initiation complexes and mRNAs. Stress granule formation coincides with translational repression, and stress granules actively signal to mediate cell fate decisions by signaling to the translation apparatus to (i) maintain translational repression, (ii) mount various transcriptional responses, including innate immunity, and (iii) repress apoptosis.

Stress_granules (phenotype) down-regulates Protein_synthesis (phenotype) (indirect).
  Evidence (PMID 27920254; Homo sapiens): Stress granules (SGs) are large macromolecular aggregates that contain translation initiation complexes and mRNAs. Stress granule formation coincides with translational repression, and stress granules actively signal to mediate cell fate decisions by signaling to the translation apparatus to (i) maintain translational repression, (ii) mount various transcriptional responses, including innate immunity, and (iii) repress apoptosis.

Stress_granules (phenotype) down-regulates Apoptosis (phenotype) (indirect).
  Evidence (PMID 27920254; Homo sapiens): Stress granules (SGs) are large macromolecular aggregates that contain translation initiation complexes and mRNAs. Stress granule formation coincides with translational repression, and stress granules actively signal to mediate cell fate decisions by signaling to the translation apparatus to (i) maintain translational repression, (ii) mount various transcriptional responses, including innate immunity, and (iii) repress apoptosis.

NFKBIA (NF-kappa-B inhibitor alpha) down-regulates the activity of NfKb-p65/p50 (complex) [nuclear factor] by binding.
  Evidence (PMID 9914500; Homo sapiens): In nonstimulated cells, nf-kappab is present in the cytosol where it is complexed to its inhibitor ikappab however, we found that only one of the activities, namely the ikk1/2 complex, exists as a pre-assembled kinase-substrate complex in which the ikks are directly or indirectly associated with several nf-kappab-related and ikappab-related proteins: rela, relb, crel, p100, p105, ikappa balpha, ikappa bbeta and ikappa bepsilon.

NfKb-p65/p50 (complex: NFKB1, RELA) [nuclear factor] up-regulates Immune_response (phenotype) (indirect).
  Evidence (PMID 12692549; Homo sapiens): The transcription factors interferon regulatory factor 3 (IRF3) and NF-B are required for the expression of many genes involved in the innate immune response.

NfKb-p65/p50 (complex) [nuclear factor] down-regulates Apoptosis (phenotype) (indirect).
  Evidence (PMID 22021368; Homo sapiens): Once genetic mutation of AML1 occurs in hematopoietic cells, aberrant activation of NF-κB signaling exerts antiapoptotic and proliferation-promoting effects via activation of BCL-XL or JUNB.

Genes: 3b, 6, 8a, 8b, 9b, CSNK2A1, EIF2AK2, EIF2S1, EIF4E, EIF4EBP1, FAU, G3BP1, G3BP2, IRF3, LARP4B, M, MAVS, N, NFKB1, NFKBIA, PABPC1, PPP2CA, RACK1, RELA, RIGI, RPS10, RPS11, RPS12, RPS13, RPS14, RPS15, RPS15A, RPS16, RPS17, RPS18, RPS19, RPS2, RPS20, RPS21, RPS23, RPS24, RPS25, RPS26, RPS27, RPS27A, RPS27L, RPS28, RPS29, RPS3, RPS3A, RPS4X, RPS4Y1, RPS4Y2, RPS5, RPS6, RPS7, RPS8, RPS9, RPSA, rep